3-oxolauroyl-CoA (Homo sapiens): relations recorded in Recon X
Pathway Commons derived these pairs by rule from the database's reactions. Any PMIDs belong to those reactions, and may not test the pair.

3-oxolauroyl-CoA is produced from (S)-3-hydroxylauroyl-CoA [PMID 1550553, 1651711, 7150615, 8188243, 8687463, 9553139 and 2 more]; acetyl-CoA(4-) [PMID 1121274, 1679347, 3194209, 6378901, 8241273]; decanoyl-CoA(4-) [PMID 1121274, 1679347, 3194209, 6378901, 8241273].
3-oxolauroyl-CoA is used to produce (S)-3-hydroxylauroyl-CoA [PMID 1550553, 1651711, 7150615, 8188243, 8687463, 9553139 and 2 more]; acetyl-CoA(4-) [PMID 1121274, 1550553, 1679347, 3194209, 6378901, 8241273]; decanoyl-CoA(4-) [PMID 1121274, 1679347, 3194209, 6378901, 8241273].
3-oxolauroyl-CoA reacts with coenzyme A(4-) [PMID 1121274, 1550553, 1679347, 3194209, 6378901, 8241273].